Organism: Homo sapiens
Source: miRTarBase
Content: experimentally tested microRNA to target interactions; genes are those of the organism named

Weak evidence from HITS-CLIP, PMID 19536157 (4):
- NPBWR1 (neuropeptides B and W receptor 1)
- NR1H2 (nuclear receptor subfamily 1 group H member 2)
- H2BC5 (H2B clustered histone 5)
- RAB15 (RAB15, member RAS oncogene family)

Weak evidence from HITS-CLIP, PMID 21572407 (1):
GMPS

Weak evidence from HITS-CLIP, PMID 23313552 (4):
- HMX3 (H6 family homeobox 3)
- TAPBP (TAP binding protein)
- CCS (copper chaperone for superoxide dismutase)
- SLC35A3 (solute carrier family 35 member A3)

Weak evidence from HITS-CLIP, PMID 23706177 (3):
- TVP23C (trans-golgi network vesicle protein 23 homolog C)
- CA5B (carbonic anhydrase 5B)
- SHH (sonic hedgehog signaling molecule)

Weak evidence from HITS-CLIP, PMID 23824327 (36):
ABCF3 ABHD17B ALG9 ATAT1 CASS4 CCNG1 CDC14B CLPB CYP1A2 EHD2 ELOVL6 EPB41 FBXO48 FUT1 H2BC15 KIAA1210 LIN9 NEK9 NME6 OR51E2 POLA2 POTED PXMP4 REEP3 RSRC1
SLC35E2A TAS2R5 TIPE1 TMEM106B TMEM145 TTC39A VGLL3 ZBTB3 ZNF286A ZNF43 ZNF695

Weak evidence from HITS-CLIP, PMID 27418678 (6):
- ABCB7 (ATP binding cassette subfamily B member 7)
- CAPZA2 (capping actin protein of muscle Z-line subunit alpha 2)
- IKZF3 (IKAROS family zinc finger 3)
- OR7D2 (olfactory receptor family 7 subfamily D member 2)
- SLC24A4 (solute carrier family 24 member 4)
- WT1 (WT1 transcription factor)

Weak evidence from PAR-CLIP, PMID 20371350 (1):
LETMD1

Weak evidence from PAR-CLIP, PMID 21572407 (3):
AEN, OTUD7B, PLEKHA3

Weak evidence from PAR-CLIP, PMID 22012620 (5):
CD59, CEP72, PCYT2, PDE4C, RDH13

Weak evidence from PAR-CLIP, PMID 22291592 (2):
- FAM89A (family with sequence similarity 89 member A)
- LDLRAD2 (low density lipoprotein receptor class A domain containing 2)

Weak evidence from PAR-CLIP, PMID 23446348 (24):
- CIAO1 (cytosolic iron-sulfur assembly component 1)
- DMKN (dermokine)
- DRAXIN (dorsal inhibitory axon guidance protein)
- FOS (Fos proto-oncogene, AP-1 transcription factor subunit)
- GNB5 (G protein subunit beta 5)
- ICMT (isoprenylcysteine carboxyl methyltransferase)
- IL6R (interleukin 6 receptor)
- IRGQ (immunity related GTPase Q)
- KCNA7 (potassium voltage-gated channel subfamily A member 7)
- KCNMB1 (potassium calcium-activated channel subfamily M regulatory beta subunit 1)
- KPNA6 (karyopherin subunit alpha 6)
- LMTK2 (lemur tail kinase 2)
- MS4A4A (membrane spanning 4-domains A4A)
- PHLDA3 (pleckstrin homology like domain family A member 3)
- PSD4 (pleckstrin and Sec7 domain containing 4)
- RAB4A (RAB4A, member RAS oncogene family)
- SACK1D (scaffolding CK1 anchoring protein D)
- SNAP47 (synaptosome associated protein 47)
- SPHAR
- TRIM24 (tripartite motif containing 24)
- XIAP (X-linked inhibitor of apoptosis)
- YIPF4 (Yip1 domain family member 4)
- ZNF514 (zinc finger protein 514)
- ZNF730 (zinc finger protein 730)

Weak evidence from PAR-CLIP, PMID 23592263 (9):
NME2, NME1-NME2, LRRC45, ZC3HAV1L, ZNRF3, SLC9A7, IRX2-DT, HERPUD1, PEX6

Weak evidence from PAR-CLIP, PMID 26701625 (10):
- ZSCAN22 (zinc finger and SCAN domain containing 22)
- TSPYL1 (TSPY like 1)
- NPR1 (natriuretic peptide receptor 1)
- PTBP1 (polypyrimidine tract binding protein 1)
- PIGP (phosphatidylinositol glycan anchor biosynthesis class P)
- ZNF317 (zinc finger protein 317)
- ZNF793 (zinc finger protein 793)
- BCL9L (BCL9 like)
- ARPIN (actin related protein 2/3 complex inhibitor)
- TRMT9B (tRNA methyltransferase 9B (putative))

Weak evidence from PAR-CLIP, PMID 27292025 (28):
ABCG8 ARL5A ATP5F1A BLOC1S5 CEP104 CHMP1B DFFB FEM1A GNPTG IREB2 KIF3A MRM3 MRPS10 MTHFD1 NUP42 PAPLN PPM1K RAB22A RAP2B RASSF9 SFXN2 SHMT1 SPCS3 TAT TBCCD1
TGS1 ZNF280C ZNF805

microRNA: hsa-miR-1292-3p
